methyl parathion degradation (MetaCyc pathway; reactions matched in BKMS-react)

- aryldialkylphosphatase (EC 3.1.8.1) [Homo sapiens PON1, PON3; Mus musculus Pon1, Pon3]: methyl parathion + H2O = 4-nitrophenol + dimethyl thiophosphate
   note: natural substrates
   ids: MetaCyc RXN-8743; BRENDA BS380664
Gene names in square brackets are Swiss-Prot proteins with that EC number.